Biosynthesis of macrolactin H in Bacillus velezensis FZB42

Organism: Bacillus velezensis FZB42 (NCBI taxon 326423)
Biosynthetic class: PKS
Locus: AJ634061.2. Evidence linking the locus to the compound: Knock-out studies
Annotation: completeness complete, quality questionable.

Compounds
macrolactin H: C24H34O5, 402.2406 Da; SMILES CC1CCC\C=C/C=C/C(O)CC(O)C\C=C/C=C/C(O)C\C=C\C=C/C(=O)O1; bioactivity: antibacterial, antifungal, cytotoxic; database ids npatlas:NPA018354

Genes, in cluster order
pks2A (CAG23963.1; 768 aa, + strand): malonyl CoA [acyl-carrier-protein] transacylase. predicted role: biosynthetic; domain order PKS_AT; EC 2.3.1.39
pks2B (CAG23964.1; 4086 aa, + strand): polyketide synthase type I. predicted role: biosynthetic; domain order PKS_KS(Trans-AT-KS) - PKS_KR - PKS_PP - PKS_KS(Trans-AT-KS) - Trans-AT_docking - PKS_DH2 - PKS_KR - PP-binding - PP-binding - PKS_KS(Trans-AT-KS) - Trans-AT_docking - PKS_DH2
pks2C (CAG23965.1; 1590 aa, + strand): polyketide synthase type I. predicted role: biosynthetic; domain order PKS_KR - PP-binding - PKS_KS(Trans-AT-KS) - Trans-AT_docking - PKS_DH2
pks2D (CAG23966.1; 2912 aa, + strand): polyketide synthase type I. predicted role: biosynthetic; domain order PKS_KR - PKS_PP - PKS_KS(Trans-AT-KS) - Trans-AT_docking - PKS_DH2 - PKS_KR - PP-binding - PKS_KS(Trans-AT-KS) - PP-binding - Trans-AT_docking
pks2E (CAG23967.1; 2334 aa, + strand): polyketide synthase type I. predicted role: biosynthetic; domain order PKS_KR - ACP - PKS_KS(Trans-AT-KS) - PKS_DHt - PKS_KR - PP-binding - PKS_KS(Trans-AT-KS)
pks2F (CAG23968.1; 1906 aa, + strand): polyketide synthase type I. predicted role: biosynthetic; domain order PKS_DH2 - ACP - ACP - PKS_KR - PKS_KS(Trans-AT-KS) - Trans-AT_docking
pks2G (CAG23969.1; 2460 aa, + strand): polyketide synthase type I. predicted role: biosynthetic; domain order PKS_KR - PKS_PP - PKS_KS(Trans-AT-KS) - PP-binding - Trans-AT_docking - PKS_KR - PP-binding - PKS_KS(Trans-AT-KS)
pks2H (CAG23970.2; 1287 aa, + strand): polyketide synthase type I. predicted role: biosynthetic, additional; domain order PKS_DH2 - ACP - ACP - PKS_KR
pks2I (CAJ57404.1; 375 aa, + strand): pbp related beta-lactamase precursor. predicted role: biosynthetic, additional; EC 3.5.2.6
pdhA (CAJ57405.1; 371 aa, + strand): pyruvate dehydrogenase (E1 alpha subunit). predicted role: biosynthetic, additional; domains DXP_synthase_N

Assembly line
Module 0 on pks2A (PKS modular starter): acyltransferase. iterative
Module 1 on pks2B (PKS trans at): ketosynthase - ketoreductase - ACP
Module 2 on pks2B (PKS trans at): ketosynthase - dehydratase - ketoreductase - ACP
Module 3 on pks2B, pks2C (PKS trans at): ketosynthase - dehydratase - ketoreductase - ACP
Module 4 on pks2C, pks2D (PKS trans at): ketosynthase - dehydratase - ketoreductase - ACP
Module 5 on pks2D (PKS trans at): ketosynthase - ketoreductase - ACP
Module 6 on pks2D, pks2E (PKS trans at): ketosynthase - ketoreductase - ACP - ACP
Module 7 on pks2E (PKS trans at): ketosynthase - ketoreductase - ACP
Module 8 on pks2E, pks2F (PKS trans at): ketosynthase - dehydratase - ketoreductase - ACP
Module 9 on pks2F, pks2G (PKS trans at): ketosynthase - ketoreductase - ACP
Module 10 on pks2G (PKS trans at): ketosynthase - ketoreductase - ACP - ACP
Module 11 on pks2G, pks2H (PKS trans at): ketosynthase - dehydratase - ketoreductase - thioesterase - ACP - ACP

References: PMID 16707694, PMID 17704766, PMID 17844999